# 2-Dehydro-3-deoxy-D-gluconate
KEGG compound C00204
Also called: 2-Keto-3-deoxy-D-gluconate; 2-Dehydro-3-deoxy-D-gluconic acid

Properties:
* Formula: C6H10O6
* Exact mass: 178.0477
* Mol weight: 178.14

Reactions:
* D-Gluconic acid <=> 2-Dehydro-3-deoxy-D-gluconate + H2O (R01538, EC 4.2.1.140, 4.2.1.39)
* D-Altronate <=> 2-Dehydro-3-deoxy-D-gluconate + H2O (R01540, EC 4.2.1.7)
* ATP + 2-Dehydro-3-deoxy-D-gluconate <=> ADP + 2-Dehydro-3-deoxy-6-phospho-D-gluconate (R01541, EC 2.7.1.178, 2.7.1.45)
* 2-Dehydro-3-deoxy-D-gluconate + NAD+ <=> (4S)-4,6-Dihydroxy-2,5-dioxohexanoate + NADH + H+ (R01542, EC 1.1.1.125, 1.1.1.127)
* 2-Dehydro-3-deoxy-D-gluconate + NADP+ <=> (4S,5S)-4,5-Dihydroxy-2,6-dioxohexanoate + NADPH + H+ (R01543, EC 1.1.1.126)
* 2-Amino-2-deoxy-D-gluconate <=> 2-Dehydro-3-deoxy-D-gluconate + Ammonia (R01544, EC 4.3.1.9)
* D-Mannonate <=> 2-Dehydro-3-deoxy-D-gluconate + H2O (R05606, EC 4.2.1.8)
* 2-Dehydro-3-deoxy-D-gluconate <=> D-Glyceraldehyde + Pyruvate (R08570, EC 4.1.2.51, 4.1.2.55)
* (4S,5R)-4,5,6-Trihydroxy-2-iminohexanoate + H2O <=> 2-Dehydro-3-deoxy-D-gluconate + Ammonia (R10775, EC 4.3.1.9)

Pathways:
* Pentose phosphate pathway (map00030)
* Pentose and glucuronate interconversions (map00040)
* Metabolic pathways (map01100)
* Microbial metabolism in diverse environments (map01120)
* Carbon metabolism (map01200)

Modules:
* Glucuronate degradation, glucuronate => pyruvate + glyceraldehyde-3P (M00061)
* Semi-phosphorylative Entner-Doudoroff pathway, gluconate => glycerate-3P (M00308)
* Non-phosphorylative Entner-Doudoroff pathway, gluconate/galactonate => glycerate (M00309)
* Galacturonate degradation, bacteria, galacturonate => pyruvate + glyceraldehyde-3P (M00631)
* Semi-phosphorylative Entner-Doudoroff pathway, gluconate/galactonate => glycerate-3P (M00633)

Classification:
* Lipids > FA  Fatty acyls > FA01 Fatty Acids and Conjugates > FA0105 Hydroxy fatty acids

Cross-references:
* CAS: 17510-99-5
* PubChem: 3504
* ChEBI: 17032
* LIPIDMAPS: LMFA01050475
* PDB-CCD: KDG[PDBj]
